Organism: Pseudomonas aeruginosa PAO1
Source: PAMDB

Proteins
Respiratory nitrate reductase 1 alpha chain (narG, PA3875); Respiratory nitrate reductase 1 beta chain (narH, PA3874); Nitrate reductase molybdenum cofactor assembly chaperone NarJ (narJ, PA3873); Respiratory nitrate reductase 1 gamma chain (narI, PA3872); periplasmic nitrate reductase protein NapE (napE, PA1177); NapD protein of periplasmic nitrate reductase (napD, PA1175); Periplasmic nitrate reductase (napA, PA1174); nitrite reductase precursor cytochrome oxidase; cytochrome cd1 (nirS, PA0519); nitrous-oxide reductase precursor (nosZ, PA3392); nitric-oxide reductase subunit B cytochrome B subunit of nitric oxide reductase (norB, PA0524); nitric-oxide reductase subunit C cytochrome c subunit of nitric oxide reductase (norC, PA0523)

Metabolites
N2; nitrous+oxide; nitric+oxide; H+; H2O; nitrite; nitrate

Pathway: nitrate reduction VII (denitrification) (PWY-6748)